A KEGG ortholog group

Functional classification:
  KEGG Orthology (KO) > Brite Hierarchies > Protein families: genetic information processing > Ubiquitin system
  Enzymes > 2. Transferases > 2.3  Acyltransferases > 2.3.2  Aminoacyltransferases > 2.3.2.26  HECT-type E3 ubiquitin transferase
  Ubiquitin system > Ubiquitin ligases (E3) > HECT type E3

The ortholog described above: other hect domain ubiquitin protein ligase E3
KEGG ortholog K03874
Symbol: HECT
EC: 2.3.2.26

Cross-references:
  COG: COG5021
